Organism: Pseudomonas aeruginosa PAO1
Location: Cytoplasmic Membrane
Specific function: ATP binding, ATPase activity

Protein: probable ATP-binding component of ABC transporter (PA4594)